Pathway figure: Metabolic engineering approaches to microbial production of aromatic amino acid derivatives
Paper: Metabolic engineering of microorganisms for production of aromatic compounds. Damla Huccetogullari, et al. Microb Cell Fact. 2019;18:41. PMC6390333, Fig. 3
Text mining of the figure suggests these Homo sapiens genes: PDE3B, PDE7B, PDE11A, PDE10A, LDHA, FLVCR1, LYST, PDE4B, PDE7A, PDE4D, PDE4A, PDE1B, PDE6B, PDE8A, PDE9A, TCFL5, PDE1C, PDE2A, PDE3A, PDE6A, PDE6C, PDE8B, ADA, PDE1A, PDE4C, PAEP

Caption: The metabolic engineering approaches to microbial production of aromatic amino acid derivatives. A systematic study for the de novo microbial production of aromatic-containing polyester derived from phenylalanine pathway (shown in the upper panel). De novo biosynthesis of the aromatic plant natural products, fisetin and quercetin, derived from phenylalanine and tyrosine pathways (shown in the bottom panel). Abbreviations for metabolites: 3HB-CoA: 3-hydroxybutyryl-CoA; 4-HPPA: 4-hydroxyphenylpyruvic acid; Ac-CoA: acetyl-CoA; CHA: chorismate; DAHP: 3-deoxy-d-arabino-heptulosonate 7-phosphate; E4P: erythrose 4-phosphate; FUM: fumarate; G6P: glucose 6-phosphate; Na-3HB: sodium 3-hydroxybutyrate; p-CA: p-coumaric acid; p-CA-CoA: p-coumaroyl-CoA; PEP: phosphoenolpyruvate; l-PHE: l-phenylalanine; PhLA: d-phenyllactate; PhLA-CoA: d-phenyllactatyl-CoA; PPA: phenylpyruvate; PYR: pyruvate; SUC: succinate; l-TYR: l-tyrosine. Abbreviations for enzymes: 4CL: 4-coumaric acid CoA ligase; AdhE: aldehyde-alcohol dehydrogenase; Aro3: 3-deoxy-7-phosphoheptulonate synthase; Aro4: feedback resistance isozyme of phosphote-3-dehydro-3-deoxyheptonate aldolase; Aro7: feedback resistance isozyme of chorismate mutase; Aro10: transaminated amino acid decarboxylase; AroF: feedback sensitive DHAP synthase; AroGfbr: feedback resistance isozyme of DHAP synthase; AspC: aspartate aminotransferase; C4H: cinnamic acid decarboxylase; CHI: chalcone isomerase; CHR: chalcone reductase; CHS: chalcone synthase; CPR: cytochrome P450 reductase; F3H: flavanone 3-hydroxylase; FldA: cinnamoyl-CoA:phenyllactate CoA-transferase; FldH: d-phenyllactate dehydrogenase; FLS: flavanol synthase; FMO: flavonoid 3′-monooxygenase; FrdB: fumarate reductase iron–sulfur subunit; HadA: isocaprenoyl-CoA:2-hydroxyisocaproate CoA-transferase; LdhA: d-lactate dehydrogenase; PAL: phenylalanine ammonia lyase; PflB: formate acetyltransferase 1; Pdc5: pyruvate decarboxylase isozyme; PhaA: acetyl-CoA acetyltransferase; PhaB: acetoacetyl-CoA reductase; PhaC: poly(3-hydroxyalkanoate) polymerase subunit; PhaC1437: variant of PhaC; PheAfbr: feedback resistance isozyme of bifunctional chorismate mutase/prephenete dehydratase; PoxB: pyruvate dehydrogenase; TAL: tyrosine ammonia lyase; TyrA: prephenate dehydrogenase; TyrB: tyrosine aminotransferase; TyrR: transcriptional regulatory protein 2. The inactivated metabolic pathways are indicated by “X”. Native metabolic pathways are indicated by black arrows, and non-native pathways are indicated by blue arrows. Sequential arrows indicate multiple metabolic reactions. Orange eclipse displays other native metabolism. Blue boxes represent feedback inhibition resistant mutants of endogenous enzymes. Pink line or pink boxes represent overexpressed enzymes. Green boxes represent aromatic polymers
